Reaction catalysed:
- D-gluconate + A = 2-dehydro-D-gluconate + AH2
Rhea reactions: D-gluconate + A = 2-dehydro-D-gluconate + AH2 (RHEA:12769)
Cofactors recorded on its proteins: FAD (1)

Swiss-Prot proteins (1 in 1 organisms):
- Pantoea cypripedii (Pectobacterium cypripedii) (Erwinia cypripedii): O34214

This is EC 1.1.99.3, gluconate 2-dehydrogenase (acceptor).
Class: Oxidoreductases (EC 1.-.-.-) > Acting on the CH-OH group of donors (EC 1.1.-.-) > With other acceptors (EC 1.1.99.-)
